TTC9
Organism: Homo sapiens
Identifier: Q92623
Protein name: Tetratricopeptide repeat protein 9A

Regulation collected from pathway and interaction resources:
- MYC (Myc proto-oncogene protein) inhibits TTC9 [SPIKE; PMID 17093053]
- CTNNB1 (Catenin beta-1) induces transcription of TTC9 [TFactS; PMID 12782598]
- FOXP3 (Forkhead box protein P3) regulates transcription of TTC9 [HTRIdb; PMID 20554955]